A pathway in Homo sapiens.

Steps of the pathway (the order is not curated; it follows the arrows of the diagram):
1. ROS / Hypoxia inhibits EGLN1
2. ROS / Hypoxia inhibits HIF1AN
3. EGLN1 inhibits HIF1A
4. HIF1A leads to (ARNT, HIF1A)
5. (ARNT, HIF1A) leads to Glycolysis (PFKL, SLC16A1, LDHA, PDHA1, PKM2, PGK1, SLC2A1, HK1, SLC2A3)
6. (ARNT, HIF1A) leads to Proliferation (IGFBP1, IGFBP2, VEGFA, TGFA, TGFB3, IGFBP3)
7. (ARNT, HIF1A) leads to Survival (BIRC5, PTGS2, BCL2A1, MCL1, BCL2L1)
8. (ARNT, HIF1A) leads to Angiogenesis (SERPINE1, EDN1, NOS2, PTGS2, ANGPT1, VEGFA, TGFB3, TGFA, EPO, ANGPT2)
9. (ARNT, HIF1A) leads to Apoptosis (BNIP3, BNIP3L, BID, PMAIP1, TP53, BAX, BAK1)
10. HIF1AN inhibits HIF1A

Gene products (37): ARNT, PFKL, SLC16A1, LDHA, PDHA1, HIF1AN, PKM, PGK1, SLC2A1, EGLN1, HK1, SLC2A3, HIF1A, SERPINE1, EDN1, NOS2, PTGS2, ANGPT1, VEGFA, IGFBP1, IGFBP2, TGFA, TGFB3, IGFBP3, EPO, ANGPT2, BIRC5, BCL2A1, MCL1, BCL2L1, BNIP3, BNIP3L, BID, PMAIP1, TP53, BAX, BAK1

This is the pathway: Photodynamic therapy-induced HIF-1 survival signaling
Homo sapiens pathway, WikiPathways WP3614
Classified as: cancer; altered regulatory pathway

Photodynamic therapy may induce a hypoxic survival response mediated by HIF-1.


Proteins on this pathway have targeted assays available via the CPTAC Assay Portal.

Diagram labels: Gene transcription
References:
- Weijer R et al. (2015) Low-power photodynamic therapy induces survival signaling in perihilar cholangiocarcinoma cells. BMC Cancer. PMID 26705830
- Broekgaarden M et al. (2015) Tumor cell survival pathways activated by photodynamic therapy: a molecular basis for pharmacological inhibition strategies. Cancer Metastasis Rev. PMID 26516076